Organism: Bos taurus
Type: enzyme
EC: 2.1.1.319
General function: Involved in histone binding
Specific function: Arginine methyltransferase that can catalyze the formation of both omega-N monomethylarginine (MMA) and asymmetrical dimethylarginine (aDMA), with a strong preference for the formation of aDMA. Preferentially methylates arginyl residues present in a glycine and arginine-rich domain and displays preference for monomethylated substrates. Specifically mediates the asymmetric dimethylation of histone H3 'Arg-2' to form H3R2me2a. H3R2me2a represents a specific tag for epigenetic transcriptional repression and is mutually exclusive with methylation on histone H3 'Lys-4' (H3K4me2 and H3K4me3). Acts as a transcriptional repressor of various genes such as HOXA2, THBS1 and TP53 (By similarity). Repression of TP53 blocks cellular senescence (By similarity). Also methylates histone H2A and H4 'Arg-3' (H2AR3me and H4R3me, respectively). Acts as a regulator of DNA base excision during DNA repair by mediating the methylation of DNA polymerase beta (POLB), leading to the stimulation of its polymerase activity by enhancing DNA binding and processivity. Methylates HMGA1. Regulates alternative splicing events. Acts as a transcriptional coactivator of a number of steroid hormone receptors including ESR1, ESR2, PGR and NR3C1. Promotes fasting-induced transcriptional activation of the gluconeogenic program through methylation of the CRTC2 transcription coactivator. Methylates GPS2, protecting GPS2 from ubiquitination and degradation (By similarity).

Reactions:
L-Histidine + S-Adenosylmethionine => 3-Methylhistidine + S-Adenosylhomocysteine

Associated metabolites:
S-Adenosylhomocysteine; S-Adenosylmethionine

Pathways:
BTG Family Proteins and Cell Cycle Regulation (SMP0108205); Histidine Metabolism (SMP0087219)

Protein: Protein arginine N-methyltransferase 6 (gene PRMT6, UniProt Q5E9L5, BMDBP00416)